Complex: RHOT2-TRAK1 complex
Species: Homo sapiens
Database: CORUM
Description: This complex is involved in anterograde axonal transport of mitochondria.
Synonyms: MIRO2-Milton complex
Functions: mitochondrial outer membrane; vesicle-mediated transport
Cell line: COS7
Purification: anti tag coimmunoprecipitation
Reference: PMID 19152501

Subunits (2):
- TRAK1 (trafficking kinesin protein 1): Trafficking kinesin-binding protein 1
- RHOT2 (ras homolog family member T2): Mitochondrial Rho GTPase 2
